# pphB

Organism: Escherichia coli K-12 MG1655
Source: RegulonDB 14.5
Location: 2859760-2860416, forward strand
Promoter sequences: the transcription start is the capital letter

Genes in order:
1. pphB (b2734): phosphoprotein phosphatase 2

Transcription units:
- pphB; repressed by Nac. Weak evidence.
